References for The Archael N-terminal Transmembrane Domain Linked to a Sensor Kinase or MCP Domain (N-TM/SK/MCP) Family (TC 9.B.334)
============================================================

Bibikov, S.I., R. Biran, K.E. Rudd, and J.S. Parkinson. (1997). A signal transducer for aerotaxis in Escherichia coli. J. Bacteriol. 179: 4075-4079.
Maschmann, Z.A., T.K. Chua, S. Chandrasekaran, H. Ibáñez, and B.R. Crane. (2022). Redox properties and PAS domain structure of the Escherichia coli energy sensor Aer indicate a multistate sensing mechanism. J. Biol. Chem. 298: 102598.